# KDM4B (lysine demethylase 4B)

Organism: Homo sapiens
Source: TRRUST v2
Content: regulatory links found by sentence-based text mining and checked by hand

Activated targets (1):
- AR (androgen receptor): PMID 23435229

Targets, direction not stated (4):
- CCNA1 (cyclin A1): PMID 20682797
- CCND1 (cyclin D1): PMID 20682797
- ESR1 (estrogen receptor 1): PMID 23723241
- WEE1 (WEE1 G2 checkpoint kinase): PMID 20682797
